Pathway figure: Pathway of glycolysis and glycerol synthesis
Paper: Transcriptomic profiles of Dunaliella salina in response to hypersaline stress. Qinghua He, et al. BMC Genomics. 2020;21:115. PMC6998148, F4

Caption: The pathway of glycolysis and glycerol synthesis. The numbers in the rectangles are enzyme codes, all the enzymes are identified in the transcriptome, the arrows show the direction of enzyme-catalyzed reaction, the red arrows show the synthesis of glycerol from starch; enzymes up-regulated on 0.5-h of stress are highlighted by light orange
